Epigenetic and epitranscriptomic pathways depend on metabolism
Two genomes, one cell: Mitochondrial-nuclear coordination via epigenetic pathways. Meike Wiese, et al. Mol Metab. 2020 Aug;38:100942. PMC7300384, F2

Epigenetic and epitranscriptomic pathways depend on metabolism. Crosstalk between the mitochondria and nucleus is regulated by the translocation of metabolic enzymes, metabolites, RNAs, and epigenetic regulators. Epigenetic gene regulation is established by enzymes that write, read, or erase post-translational modifications on histones, in particular acetylation (ac) and methylation (me), and regulate the methylation of DNA. In a similar fashion, modifications of RNA molecules have the potential to regulate all RNA-dependent functions and activities. Acetyl-CoA, the donor of acetyl groups used by HATs, is generated in distinct pools within the cell. Three main pathways in the mitochondria generate acetyl-CoA: (i) fatty acid breakdown via the β-oxidation pathway, (ii) PDC acting on pyruvate derived from glucose through glycolysis, and (iii) ACSS1 acting on acetate. Mitochondrial acetyl-CoA is subsequently used to acetylate mitochondrial proteins or channelled into the TCA cycle to generate energy. In the cytoplasm, two main pathways generate acetyl-CoA: (i) by ACLY acting on citrate, which in turn can be generated from the TCA cycle and shuttled between the mitochondria and cytoplasm and (ii) by ACSS2 on acetate. The three main precursors of acetyl-CoA (pyruvate, acetate, and citrate) can also diffuse into the nucleus, where they are processed into acetyl-CoA by nuclear pools of PDC, ACSS2, and ACLY, respectively. Distinct pools of acetyl-CoA regulate acetylation of mitochondrial, cytoplasmic, and nuclear proteins, including histones. HAT-mediated histone acetylation results in chromatin de-condensation and active transcription (active chromatin). Nuclear HATs MOF and GCN5 also localise to mitochondria. For more information on nuclear epigenetic factors localising to mitochondria (blue), see the main text and . α-KG is generated in the TCA cycle in mitochondria from isocitrate by IDH2. Isocitrate can diffuse into the cytosol where it is converted by IDH1 to α-KG. α-KG diffuses into the nucleus, where it is used as a cofactor by JMJD histone demethylases, TET DNA demethylases, or is converted by α-KGDH into succinyl-CoA, a cofactor for HATs. Mitochondria regulate the redox levels of FAD, a cofactor for LSDs. During β-oxidation and the TCA cycle, FAD is reduced to FADH2 and returned to its oxidised form during OXPHOS. FAD can then diffuse into the cytosol and nucleus. SAM is the donor of methyl groups utilised by HMTs and DNMTs in the nucleus. SAM is generated through the coupling of the folate and methionine cycles in the cytosol, which in turn is sustained by 1-C metabolism in mitochondria or is generated via the methionine salvage pathway. SAM can also enter the mitochondria. Methylation of DNA and lysine (K) 9 of histone H3 (K9me) together with histone deacetylation are associated with chromatin compaction and gene repression (inactive chromatin). Sirtuin histone deacetylates use NAD+ as a cofactor, which is generated de novo from the amino acid tryptophan or via the NAD+ salvage pathway, which uses NAD+ precursors such as NAM directly from the diet or recycled from intracellular reactions. A nuclear pool of NAD+ is either generated via a nuclear NAD+ salvage pathway or through passive diffusion of cytoplasmic NAD+ through nuclear pores. All classes of nuclear RNAs (mRNAs, miRNAs, lncRNAs, rRNAs, and tRNAs) are transcribed from active chromatin and actively transported into the cytoplasm. miRNAs are processed in the cytoplasm and can be transported into the mitochondria, while mRNAs are translated at cytoplasmic ribosomes. Transcription in the mitochondria of RNAs (mRNAs, rRNAs, tRNAs, and perhaps miRNAs) also occurs with translation of the mRNAs at mito-ribosomes. Throughout the cell, all classes of RNAs are targeted by specific RNA-modifying enzymes (orange). Proteins synthesised by cytoplasmic ribosomes either reside in the cytoplasm, are imported into mitochondria and/or into the nucleus. During mitochondrial stress, mitochondrial GPS2 rapidly translocates to the nucleus where it collaborates with H3K9 demethylases to activate gene expression facilitating mitochondrial stress response. Also, certain nuclear proteins translocate to the mitochondria only during cellular stress. For example, both histone H3 and H1.2 are released from chromatin and translocate to the mitochondria during apoptosis. This figure was adapted from []. Abbreviations: 1-C: one-carbon, Acetyl-CoA: acetyl-coenzyme A, ACLY: ATP-citrate lyase, ACSS1: acyl-CoA synthetase short-chain family member 1, α-KG: α-ketoglutarate, α-KGDH: α-ketoglutarate dehydrogenase, ATP: adenosine triphosphate, dcSAM: decarboxylated SAM, DNMT: DNA methyltransferase, FAD: flavin adenine dinucleotide, GCN5: lysine acetyltransferase 2A, GPS2: G-protein pathway suppressor 2, HAT: histone acetyltransferase, HDAC: histone lysine deacetylase, HMT: histone methyltransferase, IDH2/3: isocitrate dehydrogenase 2/3, JMJD: Jumonji C domain-containing histone demethylase, K9: lysine 9, LSDs: lysine-specific histone demethylases, MOF: lysine acetyltransferase 8, MTA: 5′-methylthioadenosine, NAD+: nicotinamide adenine dinucleotide, NAM: nicotinamide, NAMPT: nicotinamide phosphoribosyl transferase, NMN: nicotinamide mononucleotide, NMNAT1/2: nicotinamide mononucleotide adenylyltransferase 1/2/3, OAA: oxaloacetate, OXPHOS: oxidative phosphorylation, PDC: pyruvate dehydrogenase complex, SAM: S-adenosyl methionine, SIRT: sirtuin deacetylase, TCA: tricarboxylic acid, TET: ten-eleven translocation DNA demethylase. (For interpretation of the references to colour in this figure legend, the reader is referred to the Web version of this article).

Automatic matches of the figure's words to Homo sapiens gene names (unchecked): TET2, DNMT1, SIRT4, HDAC1, SIRT3, HDAC7, ACSS2, GPS2, PDC, ACLY, IDH1, IDH2, NAMPT, NMNAT2
